A KEGG ortholog group

## Pathways
ABC transporters (map02010)

Name of this ortholog: lactose/L-arabinose transport system permease protein
KEGG ortholog K10189
Symbol: lacF, araP
